Contribution of the embryo, fetus, and trophoblasts to the programming of immune adaptations during pregnancy
Multiomic immune clockworks of pregnancy. Laura S. Peterson, et al. Semin Immunopathol. 2020;42(4):397-412. PMC7508753, Fig. 2

Contribution of the embryo, fetus, and trophoblasts to the programming of immune adaptations during pregnancy. a The blastocyst implants into the endometrium where it induces decidualization and begins interacting with local immune cells, such as DCs and NKs. b Trophoblasts invade the decidua and secrete cytokines, chemokines (chemokine (C-X-C motif), ligands (CXCL), and matrix metalloproteinases (MMPs) that recruit maternal immune cells and allow for remodeling of decidua/uterus. Specialized HLA molecules on trophoblasts inhibit CD8+ T cell and NK cell cytotoxicity. A tolerogenic milieu is fostered with Th2-polarized cells, immature dendritic cells, and Treg cells. c The fetus and placenta modulate the peripheral immune system to enhance fetal tolerance. Fetal microchimerism, cell-free fetal (cff)DNA, and placental extracellular vesicles enter maternal circulation and either promote systemic tolerance (exosomes) via mechanisms such as induction of fetal-specific regulatory T cells (Treg) or contribute to pathologic inflammation in diseases of pregnancy (microparticles). d Signals of fetal maturity, such as surfactant protein A production by fetal lungs and stretch of the amniotic membranes, trigger inflammation, leading to the common pathway of parturition

Candidate Homo sapiens genes, from OCR of the figure and alias matching: HLA-G, HLA-E, CXCL2, CXCL3, CXCL6, CXCL12
